ERRFI1
Type: protein
Organism: Homo sapiens
Identifier: Q9UJM3
Protein name: ERBB receptor feedback inhibitor 1

Targets:
1. ERRFI1 destabilizes EGFR by binding. PMID 20421427
2. ERRFI1 down-regulates the activity of EGFR by binding. PMID 18046415
3. ERRFI1 down-regulates EGFR by binding. PMID 11003669
4. ERRFI1 down-regulates the activity of ERBB2 by binding. PMID 18046415